Pathway figure: A developmental model for genetic predisposition to stress susceptibility
Paper: Immediate Early Genes Anchor a Biological Pathway of Proteins Required for Memory Formation, Long-Term Depression and Risk for Schizophrenia. Ketan K. Marballi, et al. Front Behav Neurosci. 2018;12:23. PMC5827560, F2
Candidate Homo sapiens genes, from OCR of the figure and alias matching: EGR4, EGR3, EGR1, EGR2

Caption: A developmental model for genetic predisposition to stress susceptibility. (A) Stress hormones cause detrimental effects on the brain, such as decreased dendritic arborization, reduced density of synaptic spines, and decreased regional brain volumes, which are seen in schizophrenia. Stress also activates EGR family immediate early genes, which mediate numerous beneficial processes, such as growth factor response, vascularization, synaptic protein expression, and synaptic plasticity. The balance between these processes protects the brain from damage under stressful conditions. (B) Individuals carrying genetic variants that impair the activation of pathway proteins may be fine under normal conditions. However, in the context of stress, the damaging effects override the insufficient protective response, resulting in neurotoxic insults which, if sustained or repeated, may result in the neuropathology that gives rise to symptoms of schizophrenia. In this manner, genetic variations in genes of the proposed pathway create a predisposition to develop schizophrenia in a manner dependent upon the stress history of an individual.
